Candidate Homo sapiens genes, from OCR of the figure and alias matching: CGAS, MICE, IRF3, TBK1, IL6

Caption: Mode of action of DMXAA and its derivative HHMX in human and mice. Mouse-specific STING agonist DMXAA is a partial STING agonist interfering with agonistic STING activation in humans. Based on this data, we developed a novel DMXAA derivative, 3-hydroxy-5-(4-hydroxybenzyl)-4-methyl-9H-xhanthen-9one (HHMX), which could antagonize STING signaling pathway both in human and mice to become potential therapeutic agent for STING-associated autoinflammatory diseases, like SAVI
Paper: 5,6-dimethylxanthenone-4-acetic acid (DMXAA), a partial STING agonist, competes for human STING activation. Burcu Temizoz, et al. Front Immunol. 2024;15(NA). PMC10963404, F6
Pathway figure: Mode of action of DMXAA and its derivative HHMX in human and mice
